Organism: Staphylococcus carnosus (strain TM300)

Member: GTP 3',8-cyclase, gene moaA (Sca_1756), UniProt Q9ZIM6, EC 4.1.99.22
  GTP + AH2 + S-adenosyl-L-methionine = (8S)-3',8-cyclo-7,8-dihydroguanosine 5'-triphosphate + 5'-deoxyadenosine + L-methionine + A + H(+) [RHEA:49576]
  Cofactors: [4Fe-4S] cluster
  Evidence for the pathway: by sequence model
Member: Molybdenum cofactor biosynthesis protein B, gene moaB (Sca_1764), UniProt Q9ZIN3
  Function: May be involved in the biosynthesis of molybdopterin.
Member: Cyclic pyranopterin monophosphate synthase, gene moaC (Sca_1763), UniProt Q9ZIN2, EC 4.6.1.17
  (8S)-3',8-cyclo-7,8-dihydroguanosine 5'-triphosphate = cyclic pyranopterin phosphate + diphosphate [RHEA:49580]
  Function: Catalyzes the conversion of (8S)-3',8-cyclo-7,8-dihydroguanosine 5'-triphosphate to cyclic pyranopterin monophosphate (cPMP).
  Evidence for the pathway: by sequence model
Member: Molybdopterin synthase catalytic subunit, gene moaE (Sca_1759), UniProt Q9ZIM9, EC 2.8.1.12
  2 [molybdopterin-synthase sulfur-carrier protein]-C-terminal-Gly-aminoethanethioate + cyclic pyranopterin phosphate + H2O = molybdopterin + 2 [molybdopterin-synthase sulfur-carrier protein]-C-terminal Gly-Gly + 2 H(+) [RHEA:26333]
  Function: Converts molybdopterin precursor Z into molybdopterin. This requires the incorporation of two sulfur atoms into precursor Z to generate a dithiolene group. The sulfur is provided by MoaD (By similarity).

Pathway: molybdopterin biosynthesis (cofactor biosynthesis) in Staphylococcus carnosus (strain TM300).
